MNXR203417: reaction in the MetaNetX namespace

Reaction: hexacosanoyl-CoA + 2 H(+) + 2 NADPH = hexacosan-1-ol + 2 NADP(+) + CoA
Mass and charge balanced.
Compounds:
- hexacosanoyl-CoA (MNXM1103880; chebi:64868), C47H82N7O17P3S, charge -4, SMILES CCCCCCCCCCCCCCCCCCCCCCCCCC(=O)SCCNC(=O)CCNC(=O)[C@H](O)C(C)(C)COP(=O)([O-])OP(=O)([O-])OC[C@H]1O[C@@H](N2C=NC3=C2N=CN=C3N)[C@H](O)[C@@H]1OP(=O)([O-])[O-]
- H(+) (MNXM1; mnx:PROTON), H, charge 1, SMILES [H+]
- NADPH (MNXM738702; chebi:57783), C21H26N7O17P3, charge -4, SMILES NC(=O)C1=CN([C@@H]2O[C@H](COP(=O)([O-])OP(=O)([O-])OC[C@H]3O[C@@H](N4C=NC5=C4N=CN=C5N)[C@H](OP(=O)([O-])[O-])[C@@H]3O)[C@@H](O)[C@H]2O)C=CC1
- hexacosan-1-ol (MNXM56321; chebi:28415), C26H54O, charge 0, SMILES CCCCCCCCCCCCCCCCCCCCCCCCCCO
- NADP(+) (MNXM5; chebi:58349), C21H25N7O17P3, charge -3, SMILES NC(=O)C1=CC=C[N+]([C@@H]2O[C@H](COP(=O)([O-])OP(=O)([O-])OC[C@H]3O[C@@H](N4C=NC5=C4N=CN=C5N)[C@H](OP(=O)([O-])[O-])[C@@H]3O)[C@@H](O)[C@H]2O)=C1
- CoA (MNXM727276; chebi:57287), C21H32N7O16P3S, charge -4, SMILES CC(C)(COP(=O)([O-])OP(=O)([O-])OC[C@H]1O[C@@H](N2C=NC3=C2N=CN=C3N)[C@H](O)[C@@H]1OP(=O)([O-])[O-])[C@@H](O)C(=O)NCCC(=O)NCCS

The same reaction in each source database:
- Rhea 81739: hexacosanoyl-CoA + 2 NADPH + 2 H(+) = hexacosan-1-ol + 2 NADP(+) + CoA
